Receptor: AR
Organism: Homo sapiens
Protein name: Androgen receptor

Ligands in cell-cell communication lists:
SERTAD1 (SERTA domain-containing protein 1): listed by ICELLNET v2, LIANA consensus, connectomeDB2020; plasma membrane ligand; PMID 30230528
Androstenedione: listed by MEBOCOST, MetaLinksDB; metabolite nuclear receptor; metabolite activation; metabolite binding; score 718; PMID 16524719, 28457967, 12647261, 20534728, 24861263, 23856005, 18645714, 23258647
Androstenedione (made or released through CYP17A1): listed by CellChatDB v2, CellPhoneDB v5; Androstenedione signalling; non-protein signaling; Signaling by Steroids; ligand-receptor
CALM3 (Calmodulin-3): listed by CellTalkDB, LIANA consensus; PMID 25704883
Dihydrotestosterone: listed by MEBOCOST, MetaLinksDB; metabolite nuclear receptor; metabolite activation; metabolite binding; score 999; metabolite inhibition
HMGB1 (High mobility group protein B1): listed by NicheNet v1, Qiao 2014; predicted
PSAP (Prosaposin): listed by CellTalkDB, LIANA consensus; PMID 26341737
Testosterone: listed by MEBOCOST, MetaLinksDB; metabolite nuclear receptor; metabolite activation; metabolite binding; score 999; metabolite inhibition
Testosterone (made or released through AKR1D1): listed by CellChatDB v2, CellPhoneDB v5; Testosterone signalling; non-protein signaling; Signaling by Steroids; ligand-receptor
Testosterone (made or released through HSD17B12): listed by CellChatDB v2, CellPhoneDB v5; Testosterone signalling; non-protein signaling; Signaling by Steroids; ligand-receptor
Testosterone (made or released through HSD17B3): listed by CellChatDB v2, CellPhoneDB v5; Testosterone signalling; non-protein signaling; Signaling by Steroids; ligand-receptor
17-Epiestriol: listed by MetaLinksDB; metabolite binding; score 393
17-Hydroxyprogesterone: listed by MetaLinksDB; metabolite pred_bind; score 888; metabolite binding; metabolite activation
17a-Ethynylestradiol: listed by MetaLinksDB; metabolite binding; score 865; metabolite activation
17alpha-Estradiol: listed by MetaLinksDB; metabolite inhibition; score 940
2-Hydroxybenzaldehyde: listed by MetaLinksDB; metabolite binding; score 800
4-Androstenediol: listed by MetaLinksDB; metabolite binding; score 387
5-Androstenediol: listed by MetaLinksDB; metabolite binding; score 748
5b-Dihydrotestosterone: listed by MetaLinksDB; metabolite binding; score 483
9-cis-Retinoic acid: listed by MetaLinksDB; metabolite binding; score 514; metabolite inhibition
AKR1D1 (Aldo-keto reductase family 1 member D1): listed by OmniPath ligrecextra
Aldosterone: listed by MetaLinksDB; metabolite pred_bind; score 404; metabolite binding
Allylestrenol: listed by MetaLinksDB; metabolite inhibition; score 727
Androstanedione: listed by MetaLinksDB; metabolite binding; score 632
Androstenol: listed by MetaLinksDB; metabolite pred_bind; score 494; metabolite binding
Androsterone: listed by MEBOCOST; metabolite nuclear receptor; PMID 21303972, 24861263, 12647261
Bexarotene: listed by MetaLinksDB; metabolite binding; score 274
Budesonide: listed by MetaLinksDB; metabolite binding; score 322
CMTM2 (CKLF-like MARVEL transmembrane domain-containing protein 2): listed by NicheNet v1; predicted
CYP17A1 (Steroid 17-alpha-hydroxylase/17,20 lyase): listed by OmniPath ligrecextra
Calcitriol: listed by MetaLinksDB; metabolite binding; score 929; metabolite activation
Calusterone: listed by MetaLinksDB; metabolite binding; score 800; metabolite inhibition
Cholic acid: listed by MetaLinksDB; metabolite binding; score 388
Corticosterone: listed by MetaLinksDB; metabolite activation; score 763
Crustecdysone: listed by MetaLinksDB; metabolite binding; score 334
Cyproterone: listed by MetaLinksDB; metabolite binding; score 858; metabolite inhibition
DHT (made or released through SRD5A1): listed by CellChatDB v2; DHT signalling; non-protein signaling
DHT (made or released through SRD5A2): listed by CellChatDB v2; DHT signalling; non-protein signaling
DHT (made or released through SRD5A3): listed by CellChatDB v2; DHT signalling; non-protein signaling
Danazol: listed by MetaLinksDB; metabolite binding; score 938; metabolite activation
Dehydroepiandrosterone: listed by MEBOCOST; metabolite nuclear receptor; PMID 21303972, 24861263, 12647261
Desoximetasone: listed by MetaLinksDB; metabolite binding; score 389
Dexamethasone: listed by MetaLinksDB; metabolite binding; score 493
Dihydrotestosterone (made or released through SRD5A1): listed by CellPhoneDB v5; Signaling by Steroids; ligand-receptor
Dihydrotestosterone (made or released through SRD5A2): listed by CellPhoneDB v5; Signaling by Steroids; ligand-receptor
Dihydrotestosterone (made or released through SRD5A3): listed by CellPhoneDB v5; Signaling by Steroids; ligand-receptor
Drospirenone: listed by MetaLinksDB; metabolite binding; score 817; metabolite inhibition
Drostanolone: listed by MetaLinksDB; metabolite binding; score 800; metabolite activation
Epitestosterone: listed by MetaLinksDB; metabolite binding; score 619
Estradiol: listed by MetaLinksDB; metabolite binding; score 996; metabolite inhibition; metabolite activation
Ethynodiol Diacetate: listed by MetaLinksDB; metabolite binding; score 351
Exemestane: listed by MetaLinksDB; metabolite pred_bind; score 924; metabolite binding
FGF8 (Fibroblast growth factor 8): listed by NicheNet v1; predicted
Fludrocortisone: listed by MetaLinksDB; metabolite binding; score 958; metabolite inhibition; metabolite activation
Flunisolide: listed by MetaLinksDB; metabolite binding; score 294
Fluocinonide: listed by MetaLinksDB; metabolite binding; score 437
Fluorometholone: listed by MetaLinksDB; metabolite binding; score 249
Fluoxymesterone: listed by MetaLinksDB; metabolite binding; score 973; metabolite activation
Flurandrenolide: listed by MetaLinksDB; metabolite binding; score 346
Fluticasone propionate: listed by MetaLinksDB; metabolite binding; score 385
Glycerol: listed by MetaLinksDB; metabolite binding; score 829
HMGB2 (High mobility group protein B2): listed by NicheNet v1; predicted
HSD17B12 (Very-long-chain 3-oxoacyl-CoA reductase): listed by OmniPath ligrecextra
HSD17B3 (17-beta-hydroxysteroid dehydrogenase type 3): listed by OmniPath ligrecextra
Indomethacin: listed by MetaLinksDB; metabolite binding; score 907
Isoursodeoxycholic acid: listed by MetaLinksDB; metabolite binding; score 393
KLK3 (Prostate-specific antigen): listed by NicheNet v1; predicted
L-Glutamine: listed by MetaLinksDB; metabolite activation; score 935
Levonorgestrel: listed by MetaLinksDB; metabolite binding; score 818; metabolite activation
Liothyronine: listed by MetaLinksDB; metabolite binding; score 863
Lithocholic acid: listed by MetaLinksDB; metabolite pred_bind; score 616; metabolite binding
Methyltestosterone: listed by MetaLinksDB; metabolite binding; score 950; metabolite activation
Mifepristone: listed by MetaLinksDB; metabolite binding; score 997; metabolite inhibition; metabolite activation
Nandrolone: listed by MetaLinksDB; metabolite pred_bind; score 989; metabolite binding; metabolite activation
Nandrolone decanoate: listed by MetaLinksDB; metabolite binding; score 820; metabolite activation
Nandrolone phenpropionate: listed by MetaLinksDB; metabolite binding; score 815; metabolite activation
Norethindrone: listed by MetaLinksDB; metabolite binding; score 665
Oleic acid: listed by MetaLinksDB; metabolite binding; score 388
Oxandrolone: listed by MetaLinksDB; metabolite binding; score 856; metabolite activation
PA(16:0/16:0): listed by MetaLinksDB; metabolite binding; score 484
Permethrin: listed by MetaLinksDB; metabolite inhibition; score 722
Prednisolone: listed by MetaLinksDB; metabolite binding; score 359
Progesterone: listed by MetaLinksDB; metabolite binding; score 996; metabolite activation
RLN1 (Prorelaxin H1): listed by NicheNet v1; predicted
SRD5A1 (3-oxo-5-alpha-steroid 4-dehydrogenase 1): listed by OmniPath ligrecextra
SRD5A2 (3-oxo-5-alpha-steroid 4-dehydrogenase 2): listed by OmniPath ligrecextra
SRD5A3 (Polyprenal reductase): listed by OmniPath ligrecextra
Spironolactone: listed by MetaLinksDB; metabolite binding; score 995; metabolite inhibition
Stanozolol: listed by MetaLinksDB; metabolite binding; score 653
Sulfate: listed by MetaLinksDB; metabolite binding; score 800
Testosterone Propionate: listed by MetaLinksDB; metabolite activation; metabolite binding; score 997
Testosterone enanthate: listed by MetaLinksDB; metabolite activation; score 838
Tetrahydrogestrinone: listed by MetaLinksDB; metabolite binding; score 958
WISP2: listed by NicheNet v1; predicted
all-trans-Retinoic acid: listed by MetaLinksDB; metabolite binding; score 903; metabolite inhibition